Pathway figure: Diverse role of Survival Motor Neuron Protein
Paper: Diverse role of Survival Motor Neuron Protein. Ravindra N. Singh, et al. Biochim Biophys Acta. ;1860(3):299-315. PMC5325804, F5
Candidate Homo sapiens genes, from OCR of the figure and alias matching: MAPK10, ACTA1, ACTG2, DSTN, LIMK1, ROCK1, ROCK2, UBA1, ACTA2, ACTB, ACTC1, CFL1, ACTG1, CFL2, JUN

Caption: (A) SMN involvement in regulation of actin dynamics. Rho-Associated Kinase (ROCK) phosphorylates Lim Kinase (LIMK) which in turn phosphorylates Cofilin (denoted by P in yellow circle) to contribute to actin dynamics regulation. SMN can prevent ROCK-mediated phosphorylation of Profilin2a (p2a) by interacting and forming a complex with p2a. When SMN is reduced, the interaction between p2a and ROCK increases, with a concomitant increase in p2a phosphorylation and a decrease in LIMK and Cofilin phosphorylation. Consequently, actin dynamics are deregulated and this leads to neurite outgrowth inhibition and neurodegeneration []. (B) SMN regulates the activation of c-Jun NH2-Terminal Kinases 3 (JNK3) by an unknown mechanism. When SMN is reduced, there is an increase in phosphorylation and thus activation of JNK3 and a subsequent increase in c-Jun phosphorylation. This increased activation can lead to neurodegeneration []. (C) SMN binds to and can regulate the level of Ubiquitin-Like Modifier Activating Enzyme 1 (UBA1; denoted by the dashed arrow). UBA1 can subsequently initiate the ubiquitination pathway that leads to degradation of target proteins. A reduction in UBA1 alters ubiquitin homeostasis and may lead to neurodegeneration [].
